MNXR193265: beta-ketoacyl-[acyl-carrier-protein] synthase II

Reaction: a (4S)-4-methylhexanoyl-[acp] + H(+) + a malonyl-[acp] = a (6S)-6-methyl-3-oxooctanoyl-[acp] + CO2 + a soluble [acyl-carrier protein]
Mass and charge balanced.
Compounds:
- a (4S)-4-methylhexanoyl-[acp] (MNXM1133895; metacycM:4-Methylhexanoyl-ACP), C21H37N3O9PS*2, charge -1, SMILES [*]N[C@@H](COP(=O)([O-])OCC(C)(C)[C@@H](O)C(=O)NCCC(=O)NCCSC(=O)CC[C@@H](C)CC)C([*])=O
- H(+) (MNXM1; mnx:PROTON), H, charge 1, SMILES [H+]
- a malonyl-[acp] (MNXM731939; metacycM:MALONYL-ACP), C17H26N3O11PS*2, charge -2, SMILES [*]N[C@@H](COP(=O)([O-])OCC(C)(C)[C@@H](O)C(=O)NCCC(=O)NCCSC(=O)CC(=O)[O-])C([*])=O
- a (6S)-6-methyl-3-oxooctanoyl-[acp] (MNXM1133918; metacycM:6-Methyl-3-Oxooctanoyl-ACP), C23H39N3O10PS*2, charge -1, SMILES [*]N[C@@H](COP(=O)([O-])OCC(C)(C)[C@@H](O)C(=O)NCCC(=O)NCCSC(=O)CC(=O)CC[C@@H](C)CC)C([*])=O
- CO2 (MNXM13; chebi:16526), CO2, charge 0, SMILES O=C=O
- a soluble [acyl-carrier protein] (MNXM740695; metacycM:ACP), C14H25N3O8PS*2, charge -1, SMILES [*]N[C@@H](COP(=O)([O-])OCC(C)(C)[C@@H](O)C(=O)NCCC(=O)NCCS)C([*])=O
EC numbers: 2.3.1.179 (beta-ketoacyl-[acyl-carrier-protein] synthase II)

The same reaction in each source database:
- MetaCyc RXN-21617: a (4S)-4-methylhexanoyl-[acp] + a malonyl-[acp] + H+ => a (6S)-6-methyl-3-oxooctanoyl-[acp] + CO2 + a soluble [acyl-carrier protein]
